Ortholog: Baculoviridae DNA polymerase
KEGG ortholog K18963
Symbol: pol
EC: 2.7.7.7

Functional classification
- KEGG Orthology (KO) > Brite Hierarchies > Viral protein families > Viral proteins
- Enzymes > 2. Transferases > 2.7  Transferring phosphorus-containing groups > 2.7.7  Nucleotidyltransferases > 2.7.7.7  DNA-directed DNA polymerase
- Viral proteins > dsDNA viruses > Autographa californica nuclear polyhedrosis virus
- DNA polymerases [br01612.html] > DNA polymerases in prokaryotes, eukaryotes and viruses

Cross-references
- GO: 0003887

References
- Vanarsdall AL et al. Characterization of the replication of a baculovirus mutant lacking the DNA polymerase gene. Virology 331:175-80 (2005) doi:10.1016/j.virol.2004.10.024
